Organism: Homo sapiens

Receptors in cell-cell communication lists:
ITGA1+ITGB1: listed by CellPhoneDB (via LIANA), ICELLNET (via LIANA), LIANA consensus
ITGA10+ITGB1: listed by CellPhoneDB (via LIANA), ICELLNET (via LIANA), LIANA consensus
ITGA11+ITGB1: listed by CellPhoneDB (via LIANA), ICELLNET (via LIANA), LIANA consensus
ITGA2+ITGB1: listed by CellPhoneDB (via LIANA), ICELLNET (via LIANA), LIANA consensus
ITGB1+ITGA1: listed by CellPhoneDB v5, ICELLNET v2; Adhesion by Collagen/Integrin; adhesion-adhesion; ECM interaction: COL; PMID 15147720, 26857815, 16988024, 21421911
ITGB1+ITGA10: listed by CellPhoneDB v5, ICELLNET v2; Adhesion by Collagen/Integrin; adhesion-adhesion; ECM interaction: COL; PMID 15147720, 26857815, 16988024, 21421911
ITGB1+ITGA11: listed by CellPhoneDB v5, ICELLNET v2; Adhesion by Collagen/Integrin; adhesion-adhesion; ECM interaction: COL; PMID 15147720, 26857815, 16988024, 21421911
ITGB1+ITGA2: listed by CellPhoneDB v5, ICELLNET v2; Adhesion by Collagen/Integrin; adhesion-adhesion; ECM interaction: COL; PMID 15147720, 26857815, 16988024, 21421911
ITGA1 (Integrin alpha-1): listed by NicheNet v2
ITGA10 (Integrin alpha-10): listed by NicheNet v2
ITGA11 (Integrin alpha-11): listed by NicheNet v2
ITGA2 (Integrin alpha-2): listed by NicheNet v2
ITGB1 (Integrin beta-1): listed by NicheNet v2

Ligand: COL19A1
Protein name: Collagen alpha-1(XIX) chain